# di-trans,poly-cis-Nonaprenyl diphosphate
KEGG compound C17438
Also called: ditrans,hexacis-Nonaprenyl diphosphate

## Properties
  Formula: C45H76O7P2
  Exact mass: 790.5066
  Mol weight: 791.03

## Reactions
  di-trans,poly-cis-Octaprenyl diphosphate + Isopentenyl diphosphate <=> di-trans,poly-cis-Nonaprenyl diphosphate + Diphosphate (R08752, EC 2.5.1.-)
  di-trans,poly-cis-Nonaprenyl diphosphate + Isopentenyl diphosphate <=> di-trans,poly-cis-Decaprenyl diphosphate + Diphosphate (R08753, EC 2.5.1.-)

## Classification
  Lipids > PR  Prenol lipids > PR03 Polyprenols > PR0303 Bactoprenol diphosphates

## Cross-references
  PubChem: 96023788
